Ligand: XMU-MP-1
Type: synthetic organic

Targets:
- serine/threonine kinase 3 [STK3] (inhibitor, inhibition; pIC50 6.8; human; PMID 34807584)
- serine/threonine kinase 4 [STK4] (inhibitor, inhibition; pIC50 6.3; human; PMID 34807584)